# (R)-Norlaudanosoline
KEGG compound C06351
Also called: (R)-Tetrahydropapaveroline

Properties
Formula: C16H17NO4
Exact mass: 287.1158
Mol weight: 287.31

Cross-references
PubChem: 8587
ChEBI: 27702
J-GLOBAL: J761.883B
